One subsystem of iEcolC_1368, a genome-scale metabolic model of Escherichia coli ATCC 8739: 56 reactions and 43 genes.

reaction | equation | compartment | EC | gene rule | PMID
Core oligosaccharide lipid A transport via ABC system (periplasm) | ATP [cytosol] + Core oligosaccharide lipid A [cytosol] + H2O [cytosol] -> ADP [cytosol] + Core oligosaccharide lipid A [periplasm] + H+ [cytosol] + Phosphate [cytosol] | several | - | EcolC_2682 | -
Lipid A core kinase (periplasm) | Core oligosaccharide lipid A + Undecaprenyl diphosphate -> Core oligosaccharide lipid A diphosphate + Undecaprenyl phosphate | periplasm | - | EcolC_1473 | -
Core oligosaccharide lipid A diphosphate transport via ABC system (periplasm to extracellular) | ATP [cytosol] + Core oligosaccharide lipid A diphosphate [periplasm] + H2O [cytosol] -> ADP [cytosol] + Core oligosaccharide lipid A diphosphate [extracellular space] + H+ [cytosol] + Phosphate [cytosol] | several | - | EcolC_0500 and EcolC_0499 and EcolC_0501 and EcolC_3751 and EcolC_3750 | -
Undecaprenyl phosphate transport (cytoplasm to periplasm) | Undecaprenyl phosphate [periplasm] -> Undecaprenyl phosphate [cytosol] | several | - | - | -
Undecaprenyl phosphate-L-Ara4FN transferase | Undecaprenyl phosphate + Uridine 5''-diphospho-{beta}-4-deoxy-4-formamido-L-arabinose -> Undecaprenyl phosphate-4-amino-4-formyl-L-arabinose + UDP | cytosol | - | EcolC_1395 | -
Undecaprenyl phosphate-L-Ara4FN formylase | H2O + Undecaprenyl phosphate-4-amino-4-formyl-L-arabinose -> Formate + Undecaprenyl phosphate-4-amino-4-deoxy-L-arabinose | cytosol | - | EcolC_1393 | -
Transport (cytoplasm to periplasm) | Undecaprenyl phosphate-4-amino-4-deoxy-L-arabinose [cytosol] -> Undecaprenyl phosphate-4-amino-4-deoxy-L-arabinose [periplasm] | several | - | EcolC_1391 and EcolC_1390 | -
4-amino-4-deoxy-L-arabinotransferase (LPS lipid A modification, periplasmic face of membrane)) | Core oligosaccharide lipid A + Undecaprenyl phosphate-4-amino-4-deoxy-L-arabinose -> 4-Amino-4-deoxy-L-arabinose modified core oligosaccharide lipid A + Undecaprenyl phosphate | periplasm | - | EcolC_1392 | -
Arabinose modified core oligosaccharide lipid A transport via ABC system (periplasm to extracellular) | 4-Amino-4-deoxy-L-arabinose modified core oligosaccharide lipid A [periplasm] + ATP [cytosol] + H2O [cytosol] -> 4-Amino-4-deoxy-L-arabinose modified core oligosaccharide lipid A [extracellular space] + ADP [cytosol] + H+ [cytosol] + Phosphate [cytosol] | several | - | EcolC_0500 and EcolC_0499 and EcolC_0501 and EcolC_3751 and EcolC_3750 | -
Core oligosaccharide lipid A transport via ABC system (periplasm to extracellular) | ATP [cytosol] + Core oligosaccharide lipid A [periplasm] + H2O [cytosol] -> ADP [cytosol] + Core oligosaccharide lipid A [extracellular space] + H+ [cytosol] + Phosphate [cytosol] | several | - | EcolC_0500 and EcolC_0499 and EcolC_0501 and EcolC_3751 and EcolC_3750 | -
Core oligosaccharide lipid A:hexadecanoate transferase (n-C16:0) (extracellular membrane) | Core oligosaccharide lipid A + H+ + Hexadecanoate (n-C16:0) -> H2O + Hepta-acylated core oligosaccharide lipid A (E. coli) | extracellular space | - | EcolC_3022 | -
Enterobacterial common antigen transferase (flippase, cytoplasm to periplasm) | Undecaprenyl-diphospho N-acetylglucosamine-N-acetylmannosaminuronate-N-acetamido-4,6-dideoxy-D-galactose [cytosol] -> Undecaprenyl-diphospho N-acetylglucosamine-N-acetylmannosaminuronate-N-acetamido-4,6-dideoxy-D-galactose [periplasm] | several | - | EcolC_4211 | -
Enterobacterial common antigen polymerase (periplasm) | 2 Undecaprenyl-diphospho N-acetylglucosamine-N-acetylmannosaminuronate-N-acetamido-4,6-dideoxy-D-galactose -> (enterobacterial common antigen)x2 undecaprenyl-diphosphate + H+ + Undecaprenyl diphosphate | periplasm | - | EcolC_4209 and EcolC_4218 | -
Enterobacterial common antigen polymerase (periplasm) | (enterobacterial common antigen)x2 undecaprenyl-diphosphate + Undecaprenyl-diphospho N-acetylglucosamine-N-acetylmannosaminuronate-N-acetamido-4,6-dideoxy-D-galactose -> (enterobacterial common antigen)x3 undecaprenyl-diphosphate + H+ + Undecaprenyl diphosphate | periplasm | - | EcolC_4209 and EcolC_4218 | -
Enterobacterial common antigen polymerase (periplasm) | (enterobacterial common antigen)x3 undecaprenyl-diphosphate + Undecaprenyl-diphospho N-acetylglucosamine-N-acetylmannosaminuronate-N-acetamido-4,6-dideoxy-D-galactose -> (enterobacterial common antigen)x4 undecaprenyl-diphosphate + H+ + Undecaprenyl diphosphate | periplasm | - | EcolC_4209 and EcolC_4218 | -
Enterobacterial common antigen (x4) core oligosaccharide lipid A transport via ABC system (periplasm to extracellular) | ATP [cytosol] + (enterobacterial common antigen)x4 core oligosaccharide lipid A [periplasm] + H2O [cytosol] -> ADP [cytosol] + (enterobacterial common antigen)x4 core oligosaccharide lipid A [extracellular space] + H+ [cytosol] + Phosphate [cytosol] | several | - | EcolC_0500 and EcolC_0499 and EcolC_0501 and EcolC_3751 and EcolC_3750 | -
Glucosyltransferase I (LPS core synthesis) | Inner core oligosaccharide lipid A (E coli) + UDPglucose -> Glucosyl-inner core oligosaccharide lipid A + H+ + UDP | cytosol | - | EcolC_0080 | -
KDO(2)-lipid IV A transport via ABC system (periplasm to extracellular) | ATP [cytosol] + H2O [cytosol] + KDO(2)-lipid IV(A) [periplasm] -> ADP [cytosol] + H+ [cytosol] + KDO(2)-lipid IV(A) [extracellular space] + Phosphate [cytosol] | several | - | EcolC_0500 and EcolC_0499 and EcolC_0501 and EcolC_3751 and EcolC_3750 | -
3-deoxy -D-manno-octulosonic -acid 8-phosphate synthase | D-Arabinose 5-phosphate + H2O + Phosphoenolpyruvate -> 3-Deoxy-D-manno-octulosonate 8-phosphate + Phosphate | cytosol | 2.5.1.55 | EcolC_2411 | -
3-deoxy-manno-octulosonate-8-phosphatase | H2O + 3-Deoxy-D-manno-octulosonate 8-phosphate -> 3-Deoxy-D-manno-2-octulosonate + Phosphate | cytosol | 3.1.3.45 | EcolC_0502 | -
3-deoxy-manno-octulosonate cytidylyltransferase | CTP + 3-Deoxy-D-manno-2-octulosonate -> CMP-3-deoxy-D-manno-octulosonate + Diphosphate | cytosol | 2.7.7.38 | EcolC_2678 | -
3-deoxy-D-manno-octulosonic acid transferase | CMP-3-deoxy-D-manno-octulosonate + 2,3,2'3'-Tetrakis(beta-hydroxymyristoyl)-D-glucosaminyl-1,6-beta-D-glucosamine 1,4'-bisphosphate -> CMP + H+ + KDO-lipid IV(A) | cytosol | 2.4.99.12 | EcolC_0078 | -
3-deoxy-D-manno-octulosonic acid transferase | CMP-3-deoxy-D-manno-octulosonate + KDO-lipid IV(A) -> CMP + H+ + KDO(2)-lipid IV(A) | cytosol | 2.4.99.13 | EcolC_0078 | -
Endotoxin Synthesis (lauroyl transferase) | Dodecanoyl-ACP (n-C12:0ACP) + KDO(2)-lipid IV(A) -> Acyl carrier protein + KDO(2)-lipid IV(A) with laurate | cytosol | 2.3.1.241 | EcolC_2546 | -
UDP-N-acetylglucosamine acyltransferase | (R)-3-Hydroxytetradecanoyl-[acyl-carrier protein] + UDP-N-acetyl-D-glucosamine <-> Acyl carrier protein + UDP-3-O-(3-hydroxytetradecanoyl)-N-acetylglucosamine | cytosol | 2.3.1.129 | EcolC_2507 and EcolC_3479 | -
UDP-3-O-acetylglucosamine deacetylase | H2O + UDP-3-O-(3-hydroxytetradecanoyl)-N-acetylglucosamine -> Acetate + UDP-3-O-(3-hydroxytetradecanoyl)-D-glucosamine | cytosol | 3.5.1.108 | EcolC_3561 | -
UDP-3-O-(3-hydroxymyristoyl)glucosamine acyltransferase | (R)-3-Hydroxytetradecanoyl-[acyl-carrier protein] + UDP-3-O-(3-hydroxytetradecanoyl)-D-glucosamine -> Acyl carrier protein + H+ + UDP-2,3-bis(3-hydroxytetradecanoyl)glucosamine | cytosol | 2.3.1.191 | EcolC_3481 | -
Lipid A disaccaride synthase | 2,3-Bis(3-hydroxytetradecanoyl)-beta-D-glucosaminyl 1-phosphate + UDP-2,3-bis(3-hydroxytetradecanoyl)glucosamine -> H+ + Lipid A Disaccharide + UDP | cytosol | 2.4.1.182 | EcolC_3478 | -
Tetraacyldisaccharide 4'kinase | ATP + Lipid A Disaccharide -> ADP + H+ + 2,3,2'3'-Tetrakis(beta-hydroxymyristoyl)-D-glucosaminyl-1,6-beta-D-glucosamine 1,4'-bisphosphate | cytosol | 2.7.1.130 | EcolC_2681 | -
UDP-sugar hydrolase | H2O + UDP-2,3-bis(3-hydroxytetradecanoyl)glucosamine -> 2 H+ + 2,3-Bis(3-hydroxytetradecanoyl)-beta-D-glucosaminyl 1-phosphate + UMP | cytosol | 3.6.1.54 | EcolC_3098 | -
Endotoxin Synthesis (myristoyl transferase) | KDO(2)-lipid IV(A) with laurate + Myristoyl-ACP (n-C14:0ACP) -> Acyl carrier protein + KDO(2)-lipid (A) | cytosol | 2.3.1.243 | EcolC_1777 | -
Heptosyltransferase I (LPS core synthesis) | ADP-L-glycero-D-manno-heptose + KDO(2)-lipid (A) -> ADP + H+ + Heptosyl-kdo2-lipidA | cytosol | 2.4 | EcolC_0088 | -
Heptosyltransferase II (LPS core synthesis) | ADP-L-glycero-D-manno-heptose + Heptosyl-kdo2-lipidA -> ADP + H+ + Heptosyl-heptosyl-kdo2-lipidA | cytosol | 2 | EcolC_0089 | -
LPS heptose kinase I (LPS core synthesis) | ATP + Heptosyl-heptosyl-kdo2-lipidA -> ADP + H+ + Phospho-heptosyl-heptosyl-kdo2-lipidA | cytosol | - | EcolC_0081 | -
Heptosyltransferase III (LPS core synthesis) | ADP-L-glycero-D-manno-heptose + Phospho-heptosyl-heptosyl-kdo2-lipidA -> ADP + H+ + Heptosyl-phospho-heptosyl-heptosyl-kdo2-lipidA | cytosol | - | EcolC_0079 | -
Lipid A transport via ABC system (periplasm) | ATP [cytosol] + H2O [cytosol] + KDO(2)-lipid (A) [cytosol] -> ADP [cytosol] + H+ [cytosol] + KDO(2)-lipid (A) [periplasm] + Phosphate [cytosol] | several | - | EcolC_2682 | -
Lipid A transport via ABC system (periplasm to extracellular) | ATP [cytosol] + H2O [cytosol] + KDO(2)-lipid (A) [periplasm] -> ADP [cytosol] + H+ [cytosol] + KDO(2)-lipid (A) [extracellular space] + Phosphate [cytosol] | several | - | EcolC_0500 and EcolC_0499 and EcolC_0501 and EcolC_3751 and EcolC_3750 | -
Lipid A:hexadecanoate transferase (n-C16:0) (extracellular membrane) | H+ + Hexadecanoate (n-C16:0) + KDO(2)-lipid (A) -> H2O + Hepta-acylated KDO(2)-lipid (A) | extracellular space | - | EcolC_3022 | -
Phosphoethanolamine transferase (c-C16:1) | KDO(2)-lipid (A) + Phosphatidylethanolamine (dihexadec-9enoyl, n-C16:1) -> 1,2-Diacyl-sn-glycerol (dihexadec-9-enoyl, n-C16:1) + Phosphoethanolamine KDO(2)-lipid (A) | periplasm | - | EcolC_0170 | -
Phosphoethanolamine lipid A transport via ABC system (periplasm to extracellular) | ATP [cytosol] + Phosphoethanolamine KDO(2)-lipid (A) [periplasm] + H2O [cytosol] -> ADP [cytosol] + Phosphoethanolamine KDO(2)-lipid (A) [extracellular space] + H+ [cytosol] + Phosphate [cytosol] | several | - | EcolC_0500 and EcolC_0499 and EcolC_0501 and EcolC_3751 and EcolC_3750 | -
Phosphoethanolamine transferase (c-C16:1) | KDO(2)-lipid (A) + Phosphatidylethanolamine (dioctadec-11-enoyl, n-C18:1) -> 1,2-Diacyl-sn-glycerol (dioctadec-11-enoyl, n-C18:1) + Phosphoethanolamine KDO(2)-lipid (A) | periplasm | - | EcolC_0170 | -
Endotoxin Synthesis (palmitoleoyl ACP) | Cis-hexadec-9-enoyl-[acyl-carrier protein] (n-C16:1) + KDO(2)-lipid IV(A) -> Acyl carrier protein + KDO(2)-lipid IV(A) with palmitoleoyl | cytosol | - | EcolC_1291 | -
Endotoxin Synthesis (myristoyl transferase) | KDO(2)-lipid IV(A) with palmitoleoyl + Myristoyl-ACP (n-C14:0ACP) -> Acyl carrier protein + Cold adapted KDO(2)-lipid (A) | cytosol | - | EcolC_1777 | -
Lipid (cold) A transport via ABC system (periplasm) | ATP [cytosol] + H2O [cytosol] + Cold adapted KDO(2)-lipid (A) [cytosol] -> ADP [cytosol] + H+ [cytosol] + Cold adapted KDO(2)-lipid (A) [periplasm] + Phosphate [cytosol] | several | - | EcolC_2682 | -
Cold lipid A transport via ABC system (periplasm to extracellular) | ATP [cytosol] + H2O [cytosol] + Cold adapted KDO(2)-lipid (A) [periplasm] -> ADP [cytosol] + H+ [cytosol] + Cold adapted KDO(2)-lipid (A) [extracellular space] + Phosphate [cytosol] | several | - | EcolC_0500 and EcolC_0499 and EcolC_0501 and EcolC_3751 and EcolC_3750 | -
O16 antigen (x4) core oligosaccharide lipid A transport via ABC system (periplasm to extracellular) | ATP [cytosol] + H2O [cytosol] + (O16 antigen)x4 core oligosaccharide lipid A [periplasm] -> ADP [cytosol] + H+ [cytosol] + (O16 antigen)x4 core oligosaccharide lipid A [extracellular space] + Phosphate [cytosol] | several | - | EcolC_0500 and EcolC_0499 and EcolC_0501 and EcolC_3751 and EcolC_3750 | -
Rhamanosyl-N-acetylglucosamyl-undecaprenyl diphosphate O-acetyltransferase (LPS O16 antigen biosynthesis) | Acetyl-CoA + Rhamanosyl-N-acetylglucosamyl-undecaprenyl diphosphate -> O-acetyl-rhamanosyl-N-acetylglucosamyl-undecaprenyl diphosphate + CoA | cytosol | - | wbbJ | -
Glucosyltransferase II (LPS O16 antigen biosynthesis) | Galactofuranosyl-glucosyl-O-acetyl-rhamanosyl-N-acetylglucosamyl-undecaprenyl diphosphate + UDPglucose -> H+ + O16 antigen undecaprenyl diphosphate + UDP | cytosol | - | - | -
UDP-glucuronate C-4'' decarboxylase | NAD+ + UDP-D-glucuronate -> CO2 + NADH + UDP-4-keto-pyranose | cytosol | 1.1.1.305 | EcolC_1394 | -
UDP-4''-ketopentose:UDP-4-amino-4-deoxy-L-arabinose aminotransferase | L-Glutamate + UDP-4-keto-pyranose <-> 2-Oxoglutarate + Uridine 5''-diphospho-{beta}-4-deoxy-4-amino-L-arabinose | cytosol | 2.6.1.87 | EcolC_1396 | -
UDP-L-Ara4N formyltransferase | 10-Formyltetrahydrofolate + Uridine 5''-diphospho-{beta}-4-deoxy-4-amino-L-arabinose -> H+ + 5,6,7,8-Tetrahydrofolate + Uridine 5''-diphospho-{beta}-4-deoxy-4-formamido-L-arabinose | cytosol | 2.1.2.13 | EcolC_1394 | -
Sedoheptulose 7-phosphate isomerase | Sedoheptulose 7-phosphate -> D-Glycero-D-manno-heptose 7-phosphate | cytosol | 5.3.1.28 | EcolC_3398 | -
D-glycero-D-manno-heptose 7-phosphate kinase | ATP + D-Glycero-D-manno-heptose 7-phosphate -> ADP + D-Glycero-D-manno-heptose 1,7-bisphosphate + H+ | cytosol | - | EcolC_0647 | -
D-glycero-D-manno-heptose 1,7-bisphosphate phosphatase | D-Glycero-D-manno-heptose 1,7-bisphosphate + H2O -> D-Glycero-D-manno-heptose 1-phosphate + Phosphate | cytosol | - | EcolC_3459 | -
D-glycero-D-manno-hepose 1-phosphate adenyltransferase | ATP + D-Glycero-D-manno-heptose 1-phosphate + H+ -> ADP-D-glycero-D-manno-heptose + Diphosphate | cytosol | 2.7.7.70 | EcolC_0647 | -
ADP-D-glycero-D-manno-heptose epimerase | ADP-D-glycero-D-manno-heptose -> ADP-L-glycero-D-manno-heptose | cytosol | 5.1.3.20 | EcolC_0090 | -

Subsystem: Lipopolysaccharide Biosynthesis / Recycling